HCK (HCK proto-oncogene, Src family tyrosine kinase)
Homo sapiens, PhosphoSitePlus regulatory sites

Protein type: EC 2.7.10.2; KINASE; Kinase, protein; Oncoprotein; Protein kinase, TK; Protein kinase, tyrosine (non-receptor)
UniProt: P08631

Modified sites with a known effect (3):
- Y411 phosphorylation: RVIEDNEyTAREGAK | domain PK_Tyr_Ser-Thr | process: carcinogenesis, induced | PMID 34132782
- Y501 phosphorylation: YTATESQyQQQP___ | function: molecular association, regulation | protein binding: SKAP55 (induced); SKAP2 (induced) | PMID 38483858
- Y522 phosphorylation: YTATESQyQQQP___ | function: activity, inhibited | process: cell growth, altered | PMID 2503711
